YHR127W (SGD:S000001169)
GO-CAM causal activity model. Organism: Saccharomyces cerevisiae S288C.

Annotated activities:
- YHS7 has no recorded molecular function [no data found: GO_REF:0000015]
- YHS7 acts in mitotic spindle elongation [mutant phenotype: PMID 18194531]
Other statements:
- YHS7 (located in nucleus) [direct assay: PMID 10684247]